Epidermolysis bullosa, junctional
KEGG disease H00586
Category: Congenital malformation

Inherited epidermolysis bullosa is a diverse group of disorders characterized by mechanically fragile skin that readily blister. The junctional forms of epidermolysis bullosa (JEB) are characterized by blister formation within the lamina lucida of the dermal-epidermal basement membrane. Herlitz subtype, the classic form of the disease, shows a severe phenotype that may lead to death during infancy or early childhood owing to infection.

Genes:
* (JEB1A/1B) LAMB3 (laminin subunit beta 3)
* (JEB2A/2B/2C) LAMA3 (laminin subunit alpha 3)
* (JEB3A/3B) LAMC2 (laminin subunit gamma 2)
* (JEB4) COL17A1 (collagen type XVII alpha 1 chain)
* (JEB5A/5B) ITGB4 (integrin subunit beta 4)
* (JEB6) ITGA6 (integrin subunit alpha 6)
* (JEB7) ITGA3 (integrin subunit alpha 3)

Pathways:
* Cytoskeleton in muscle cells (hsa04820)
* Integrin signaling (hsa04518)
* Focal adhesion (hsa04510)

Networks:
* Cytoskeleton in muscle cells (nt06539)
* Integrin signaling (nt06548)

Drugs:
* Birch triterpenes

Parent group:
* Epidermolysis bullosa

Subgroups:
* Epidermolysis bullosa, junctional, Herlitz type
* Epidermolysis bullosa, junctional, non-Herlitz type
* Epidermolysis bullosa, junctional, with pyloric atresia
* Epidermolysis bullosa, junctional, with interstitial lung disease and nephrotic syndrome

Classification:
* Human diseases in ICD-11 classification > 14 Diseases of the skin > Genetic or developmental disorders affecting the skin > Genetically-determined epidermolysis bullosa > EC31  Junctional epidermolysis bullosa
* Pathway-based classification of diseases > Cellular processes > nt06548  Integrin signaling
* Pathway-based classification of diseases > Cellular processes > nt06539  Cytoskeleton in muscle cells

Cross-references:
* ICD-11: EC31
* MeSH: D016109
* OMIM: 226650 226700 619783 619784 245660 619785 619786 619787 619816 226730 619817 614748

References:
* Fine JD. Inherited epidermolysis bullosa: recent basic and clinical advances. Curr Opin Pediatr 22:453-8 (2010) doi:10.1097/MOP.0b013e32833bb74f
* Fine JD. Inherited epidermolysis bullosa: past, present, and future. Ann N Y Acad Sci 1194:213-22 (2010) doi:10.1111/j.1749-6632.2010.05463.x
* Uitto J and Richard G. Progress in epidermolysis bullosa: from eponyms to molecular genetic classification. Clin Dermatol 23:33-40 (2005) doi:10.1016/j.clindermatol.2004.09.015
* Sawamura D et al. Overview of epidermolysis bullosa. J Dermatol 37:214-9 (2010) doi:10.1111/j.1346-8138.2009.00800.x
* Fine JD. Inherited epidermolysis bullosa. Orphanet J Rare Dis 5:12 (2010) doi:10.1186/1750-1172-5-12
* McGrath JA et al. Altered laminin 5 expression due to mutations in the gene encoding the beta 3 chain (LAMB3) in generalized atrophic benign epidermolysis bullosa. J Invest Dermatol 104:467-74 (1995) PMID:7706760 [JEB1A]
* Pulkkinen L et al. A homozygous nonsense mutation in the beta 3 chain gene of laminin 5 (LAMB3) in Herlitz junctional epidermolysis bullosa. Genomics 24:357-60 (1994) PMID:7698759 [JEB1B]
* Nakano A et al. Laminin 5 mutations in junctional epidermolysis bullosa: molecular basis of Herlitz vs. non-Herlitz phenotypes. Hum Genet 110:41-51 (2002) PMID:11810295 [JEB2A JEB3A]
* Vidal F et al. Cloning of the laminin alpha 3 chain gene (LAMA3) and identification of a homozygous deletion in a patient with Herlitz junctional epidermolysis bullosa. Genomics 30:273-80 (1995) PMID:8586427 [JEB2B]
* McLean WH et al. An unusual N-terminal deletion of the laminin alpha3a isoform leads to the chronic granulation tissue disorder laryngo-onycho-cutaneous syndrome. Hum Mol Genet 12:2395-409 (2003) PMID:12915477 [JEB2C]
* Pulkkinen L et al. Mutations in the gamma 2 chain gene (LAMC2) of kalinin/laminin 5 in the junctional forms of epidermolysis bullosa. Nat Genet 6:293-7 (1994) PMID:8012393 [JEB3B]
* McGrath JA et al. Mutations in the 180-kD bullous pemphigoid antigen (BPAG2), a hemidesmosomal transmembrane collagen (COL17A1), in generalized atrophic benign epidermolysis  bullosa. Nat Genet 11:83-6 (1995) PMID:7550320 [JEB4]
* Inoue M et al. A homozygous missense mutation in the cytoplasmic tail of beta4 integrin, G931D, that disrupts hemidesmosome assembly and underlies Non-Herlitz junctional  epidermolysis bullosa without pyloric atresia? J Invest Dermatol 114:1061-4 (2000) PMID:10792571 [JEB5A]
* Vidal F et al. Integrin beta 4 mutations associated with junctional epidermolysis bullosa with pyloric atresia. Nat Genet 10:229-34 (1995) PMID:7545057 [JEB5B]
* Ruzzi L et al. A homozygous mutation in the integrin alpha6 gene in junctional epidermolysis bullosa with pyloric atresia. J Clin Invest 99:2826-31 (1997) PMID:9185503 [JEB6]
* Has C et al. Integrin alpha3 mutations with kidney, lung, and skin disease. N Engl J Med 366:1508-14 (2012) PMID:22512483 [JEB7]
